Reaction: alpha-[3-[(Hydroxymethyl)nitrosoamino]propyl]-3-pyridinemethanol + NADP(+) + H2O = H(+) + 4-(methylnitrosamino)-1-(3-pyridyl)-1-butanol + O2 + NADPH
Mass and charge balanced.

The same reaction in each source database:
- KEGG: 4-(Methylnitrosamino)-1-(3-pyridyl)-1-butanol + Oxygen + NADPH + H+ <=> alpha-[3-[(Hydroxymethyl)nitrosoamino]propyl]-3-pyridinemethanol + H2O + NADP+
- ModelSEED: NADPH + O2 + H+ + 4-(Methylnitrosamino)-1-(3-pyridyl)-1-butanol = H2O + NADP + alpha-[3-[(Hydroxymethyl)nitrosoamino]propyl]-3-pyridinemethanol
- VMH: O2 + h + Nicotinamide adenine dinucleotide phosphate - reduced + 4-(Methylnitrosamino)-1-(3-Pyridyl)-1-Butanol => Water + Nicotinamide adenine dinucleotide phosphate + Alpha-[3-[(Hydroxymethyl)Nitrosoamino]Propyl]-3-Pyridinemethanol

Names: R09425; unspecific monooxygenase
EC numbers: 1.14.14.-; 1.14.14.1 (unspecific monooxygenase)
Source identifiers: KEGG R09425, ModelSEED rxn16262, VMH HMR_7064
MetaNetX MNXR112849
